Pathway figure: Genetic pathways controlling seed dormancy in Arabidopsis and cereals
Paper: Translating research on seed dormancy and germination from Arabidopsis to temperate cereals to control pre-harvest sprouting. Renqiang Li, et al. Front Plant Sci. 2026 Feb 25;17(NA). PMC12975751, F3
Candidate Homo sapiens genes, from OCR of the figure and alias matching: AR, PIF1, ABI3, RGL2

Caption: Genetic pathways controlling seed dormancy in Arabidopsis and cereals. The arrow indicates promoting effect; T-bar indicates inhibiting effect. Environmental and internal cues are indicated by color boxes. ABA, abscisic acid; GA, gibberellic acid; AR, after-ripening; ROS, reactive oxygen species; BL, blue light. Identifiers show the species as follows: At for Arabidopsis thaliana, Bd for Brachypodium distachyon, Os for Orzya sativa (rice), Hv for Hordeum vulgare (barley), Ta for Triticum aestivum (wheat). The complete nomenclature of proteins can be found in the text. The pathways were compiled from the following reviews (Bewley, 1997; Dong et al., 2022; Finch-Savage and Leubner-Metzger, 2006; Finkelstein et al., 2008; Graeber et al., 2012; Holdsworth et al., 2008; Iwasaki et al., 2022; Koornneef et al., 2002; Penfield and MacGregor, 2016; Rodríguez et al., 2015; Sano and Marion-Poll, 2021; Shu et al., 2016; Tai et al., 2021; Tuan et al., 2018) and research articles cited in the text. The central ABA and GA hormonal pathways are fundamental in seed dormancy induction, maintenance and release in Arabidopsis and cereals. ABA metabolism occurs through biosynthesis and catabolism components, with NCEDs and CYP707As playing key roles, respectively. ABA perception by PYR/PYL/RCAR receptors deactivates PP2Cs, which relieves its inhibition on SnRK2, leading to the activation of downstream targets, including key transcription factorsABI3, ABI4 and ABI5. Bioactive GAs are synthesized by GA-20 oxidases and GA-3 oxidases primarily and can be deactivated by GA 2-oxidases. GA binding to the GID receptor releases the inhibition on germination imposed by DELLA proteins (showing the major germination repressor RGL2 for Arabidopsis and other DELLA homologues in cereals), thus favoring cell wall loosening and seed germination. Left panel, in Arabidopsis, the central hormonal pathways integrate diverse environmental cues, including temperature, light and nutrients. This integration involves hierarchical signal transductions from environmental sensors, intermediate transducers, to hormonal signaling components. Right panel, in cereals, major seed dormancy regulators, including MKK3, MFT, Sdr4 and DOG1, control this trait through hormonal pathways. The major barley seed dormancy locus Qsd1 has not been linked to the hormonal pathway and is thus marked by a question mark. Regulation of ABA and GA is well studied in both systems, but genetic regulation through different environmental signals is still missing in cereals
